Relations of Homo sapiens FHAD1 in Comparative Toxicogenomics Database, through Pathway Commons
Pathway Commons computed the links between genes from records about chemicals. Many just mean that two genes share a chemical or a treatment in the cited papers.

FHAD1 has its expression controlled by FHAD1-AS1 [PMID 33656867].
FHAD1 is affected by Aflatoxin B2 alpha [PMID 30157460]; N(alpha)-methyl-L-tryptophan [PMID 31054353]; aflatoxin B1 [PMID 30157460]; benzo[a]pyrene [PMID 27901495, 30157460]; benzo[e]pyrene [PMID 30157460]; bisphenol A [PMID 25181051, 29097150, 30816183, 31601247, 31715268]; caffeine [PMID 35688186]; methapyrilene [PMID 30157460]; paracetamol [PMID 22230336, 33387578]; silicon dioxide [PMID 23806026, 25895662]; temozolomide [PMID 31758290]; valproic acid [PMID 29154799].